Pathway figure: Stoichiometry of the Redox Neutral Deamination and Oxidative Dehydrogenation Reactions Catalyzed by the Radical SAM Enzyme DesII
Paper: Stoichiometry of the Redox Neutral Deamination and Oxidative Dehydrogenation Reactions Catalyzed by the Radical SAM Enzyme DesII. Mark W. Ruszczycky, et al. J Am Chem Soc. ;132(7):2359-2369. PMC2833275, S3

Caption: The radical SAM enzyme DesII, responsible for the deamination of TDP-4-amino-4,6-dideoxy-d-glucose to give TDP-3-keto-4,6-dideoxy-d-glucose (15 → 16, ) in the biosynthetic pathway of desosamine, is a particularly noteworthy example., Desosamine (see 17) is a 3-dimethylamino-3,4,6-trideoxysugar derivative important for the antimicrobial activity of a number of macrolide antibiotics including erythromycin, methymycin and pikromycin., DesII, which contains the CxxxCxxC consensus sequence, has been verified to be a radical SAM enzyme on the basis of its dependence on SAM (1) and a reduced [4Fe-4S] cluster for enzymatic activity., Consistent with the established mechanisms for this class of enzymes, the DesII reaction is initiated with a hydrogen atom abstraction by the 5'-deoxyadenosyl radical (4). Using [3-2H]-15 as substrate, the transfer of the C-3 hydrogen atom from 15 to the C-5' position of SAM and/or 5'-deoxyadenosine (14) during turnover has been demonstrated. Subsequent radical mediated deamination of intermediate 22 (shown in ) to generate 16 may involve a 1,2-migration of the amino group (from C-4 to C-3), reminiscent of the catalytic mechanisms of ethanolamine ammonia lyase– and the dioldehydratases.,– The latter two enzymes rely on adenosylcobalamin instead of SAM to facilitate the radical induced 1,2-amino or 1,2-hydroxyl migration during the conversion of ethanolamine or ethylene glycol to acetaldehyde. DesII, therefore, represents an ideal system for detailed analysis and direct comparison of the chemistry underlying radical SAM versus adenosylcobalamin dependent radical mediated rearrangements in enzymology.
